Organism: Homo sapiens

Regulation collected from pathway and interaction resources:
AR (Androgen receptor) regulates transcription of [this gene product] [HTRIdb; PMID 20610535]
ESR2 (Estrogen receptor beta) induces transcription of [this gene product] [HTRI, HTRIdb, DoRothEA confidence D; PMID 20034404]
FOXP3 (Forkhead box protein P3) regulates transcription of [this gene product] [HTRIdb; PMID 20554955]

Intercellular roles and location: intracellular

Target: EIF2D
Identifier: P41214
Protein name: Eukaryotic translation initiation factor 2D